# hipA

Organism: Shewanella oneidensis
Source: iPTMnet
Note: the organism is that of the substrates

Substrates (phosphorylation sites) (1):
- hipA: S147 (UniProt); PMID 25056321
